Reaction: cis-2-enoyl-CoA + NADPH = NADP(+) + Acyl-CoA
Not balanced or not checked.

The same reaction in each source database:
- KEGG: Acyl-CoA + NADP+ <=> cis-2,3-Dehydroacyl-CoA + NADPH + H+

Names: acyl-CoA:NADP+ cis-2-oxidoreductase; cis-2-enoyl-CoA reductase (NADPH)
EC numbers: 1.3.1.37 (cis-2-enoyl-CoA reductase (NADPH))
Source identifiers: KEGG R00387
MetaNetX MNXR146911
